SFTPC (surfactant protein C)
Signalling relations curated in SPIKE. Organism: Homo sapiens.

Upstream: FOXP1 regulates (effect not stated) SFTPC by transcription regulation [Shu 2001, PMID 11358962]